Caption: This model illustrates how the transcription factor SlWRI3 orchestrates the production of acylsugars within type I/IV trichome tip cells. SlWRI3 bridges primary and specialized metabolism by directly binding to AW-box cis-regulatory elements in the promoters of its target genes. This dual regulation activates both the upstream fatty acid synthesis (FAS) pathway for precursor supply and the downstream acylsugar assembly pathway. SlαCT, SlBCCP2, and SlBC are subunits of the ACCase complex. ACCase catalyze the rate-limiting step in the conversion of acetyl-CoA to malonyl-CoA, which also constitutes the initiation step of fatty acid biosynthesis. SlASAT1 has been identified to utilize sucrose and various acyl-CoAs for the production of monoacylsucroses via pyranose R4 acylation. They were all confirmed to be direct targets of SlWRI3
Paper: Functional diversification of WRINKLED3 integrates fatty acid metabolism with insecticidal acylsugar production in Solanaceae species. Qiyu He, et al. Nat Commun. 2026;17(NA). PMC13187272, F8
Pathway figure: Proposed model of SlWRI3-mediated transcriptional regulation of acylsugar biosynthesis in cultivated tomato
